IL17RD (Homo sapiens): relations recorded in Comparative Toxicogenomics Database
Gene-to-gene relations here were derived automatically, often by joining two papers through a shared chemical. They need not mean that one gene acts on the other.

IL17RD has its expression controlled by NOG [PMID 27188386].
IL17RD is affected by 17beta-estradiol [PMID 20660070]; 4,4'-sulfonyldiphenol [PMID 31601247]; CGP 52608 [PMID 28238834]; Delta(9)-tetrahydrocannabinol [PMID 29691375]; N(alpha)-methyl-L-tryptophan [PMID 31054353]; N-Nitrosopyrrolidine [PMID 32234424]; belinostat [PMID 26272509, 27188386]; benzo[a]pyrene [PMID 22228805, 30157460, 32234424]; benzo[e]pyrene [PMID 30157460]; bisphenol A [PMID 27685785, 31601247, 32156529, 37581432]; cadmium atom [PMID 35301059]; crocidolite asbestos [PMID 29523930]; dorsomorphin [PMID 27188386]; doxorubicin [PMID 29803840]; entinostat [PMID 26272509, 27188386]; fulvestrant [PMID 31601247]; hydrogen peroxide [PMID 21179406]; methapyrilene [PMID 30157460]; methylmercury chloride [PMID 28001369]; mono(2-ethylhexyl) phthalate [PMID 22321834]; nickel atom [PMID 25583101]; panobinostat [PMID 26272509, 27188386]; progesterone [PMID 20660070]; trichostatin A [PMID 24935251, 26272509, 27188386]; triclosan [PMID 30510588].
IL17RD is affected by valproic acid [PMID 17292431, 23179753, 25979313, 26272509, 27188386, 29154799].
IL17RD is in a complex with RORA.